The dCyd pathway, an alternative, salvage pathway for the synthesis of dUMP in a dcd deoA mutant
The Deoxycytidine Pathway for Thymidylate Synthesis in Escherichia coli . Bernard Weiss. J Bacteriol. 2007 Nov;189(21):7922-7926. PMC2168750, F2

The dCyd pathway, an alternative, salvage pathway for the synthesis of dUMP in a dcd deoA mutant. The broad shaded arrows cover identified steps, including those established in this work. The genes and their corresponding products are as follows: cdd, cytidine (or dCyd) deaminase; cdh, (d)CTP-diglyceride hydrolase; cds, (d)CDP-diglyceride synthetase; cmk, (d)CMP kinase; deoA, Thd (dUrd) phosphorylase; nudG, Nudix (d)CTP pyrophosphohydrolase; tmk, Thd (dUrd) kinase; and yfbR, a cytoplasmic 5′-nucleotidase. Other symbols and abbreviations are as described in the legend to Fig. .

Possible Homo sapiens genes, matched automatically to the figure's text: AATF, WDTC1, CMPK2, CDA, CXCL9, PAEP
